1D-myo-inositol 3,4,6-trisphosphate + ATP = 1D-myo-inositol 1,3,4,6-tetrakisphosphate + ADP + H(+)
Rhea reaction RHEA:70287

Participants:
- 1D-myo-inositol 3,4,6-trisphosphate [1D-myo-inositol 3,4,6-trisphosphate(6−)]: CHEBI:189099; formula C6H9O15P3, charge -6; SMILES O=P([O-])([O-])O[C@H]1[C@H](O)[C@H](O)[C@H](OP(=O)([O-])[O-])[C@@H](OP(=O)([O-])[O-])[C@@H]1O
- ATP [ATP(4−)]: CHEBI:30616; formula C10H12N5O13P3, charge -4; SMILES Nc1ncnc2c1ncn2[C@@H]1O[C@H](COP(=O)([O-])OP(=O)([O-])OP(=O)([O-])[O-])[C@@H](O)[C@H]1O
- 1D-myo-inositol 1,3,4,6-tetrakisphosphate [myo-inositol 1,3,4,6-tetrakisphosphate(8−)]: CHEBI:57660; formula C6H8O18P4, charge -8; SMILES O=P([O-])([O-])O[C@@H]1[C@@H](O)[C@H](OP(=O)([O-])[O-])[C@@H](OP(=O)([O-])[O-])[C@@H](O)[C@H]1OP(=O)([O-])[O-]
- ADP [ADP(3−)]: CHEBI:456216; formula C10H12N5O10P2, charge -3; SMILES Nc1ncnc2c1ncn2[C@@H]1O[C@H](COP(=O)([O-])OP(=O)([O-])[O-])[C@@H](O)[C@H]1O
- H(+) [hydron]: CHEBI:15378; formula H, charge 1; SMILES [H+]
Reaction SMILES (left to right): O=P([O-])([O-])O[C@H]1[C@H](O)[C@H](O)[C@H](OP(=O)([O-])[O-])[C@@H](OP(=O)([O-])[O-])[C@@H]1O.NC1=NC=NC2=C1N=CN2[C@@H]1O[C@H](COP(=O)([O-])OP(=O)([O-])OP(=O)([O-])[O-])[C@@H](O)[C@H]1O>>O=P([O-])([O-])O[C@@H]1[C@@H](O)[C@H](OP(=O)([O-])[O-])[C@@H](OP(=O)([O-])[O-])[C@@H](O)[C@H]1OP(=O)([O-])[O-].NC1=NC=NC2=C1N=CN2[C@@H]1O[C@H](COP(=O)([O-])OP(=O)([O-])[O-])[C@@H](O)[C@H]1O.[H+]
Status: approved, chemically balanced.
Gene Ontology function: GO:0052835 inositol-3,4,6-trisphosphate 1-kinase activity
Cross-references: Reactome R-HSA-1855169.4; MetaCyc RXN-10984

Enzymes curated in Swiss-Prot (10 proteins, 7 organisms):
- Glycine max (Soybean) (Glycine hispida): ITPK1, Inositol-tetrakisphosphate 1-kinase 1 (A7X657; physiological direction left-to-right; experimental; PMID:18474240); ITPK2, Inositol-tetrakisphosphate 1-kinase 2 (A7X665; physiological direction left-to-right; experimental; PMID:18474240); ITPK3, Inositol-tetrakisphosphate 1-kinase 3 (A7X672; physiological direction left-to-right; experimental; PMID:18474240); ITPK4, Inositol-tetrakisphosphate 1-kinase 4 (A7X680; physiological direction left-to-right; experimental; PMID:18474240)
- Homo sapiens (Human): ITPK1, Inositol-tetrakisphosphate 1-kinase (Q13572; physiological direction left-to-right and right-to-left; experimental; PMID:17616525)
- Bos taurus (Bovine): ITPK1, Inositol-tetrakisphosphate 1-kinase (P0C0T1; physiological direction left-to-right and right-to-left; by similarity)
- Danio rerio (Zebrafish) (Brachydanio rerio): itpk1, Inositol-tetrakisphosphate 1-kinase (Q7ZU91; physiological direction left-to-right and right-to-left; by similarity)
- Gallus gallus (Chicken): ITPK1, Inositol-tetrakisphosphate 1-kinase (Q5F480; physiological direction left-to-right and right-to-left; by similarity)
- Mus musculus (Mouse): Itpk1, Inositol-tetrakisphosphate 1-kinase (Q8BYN3; physiological direction left-to-right and right-to-left; by similarity)
- Xenopus laevis (African clawed frog): itpk1, Inositol-tetrakisphosphate 1-kinase (Q7SY78; physiological direction left-to-right and right-to-left; by similarity)

Literature: PMID:11909533
